Pathway figure: Schematic diagram of the present study
Paper: Acupuncture attenuates renal interstitial fibrosis via the TGF-β/Smad pathway. Zheng Zuo, et al. Mol Med Rep. 2019 Sep;20(3):2267-2275. PMC6691233, F5

Caption: Schematic diagram of the present study. Acupuncture administration can block TGF-β signaling pathway, resulting in activated eNOS and inhibited Smad3 and attenuated inflammatory factors. TGF-β, transforming growth factor β; eNOS, endothelial nitric oxide synthase.
